Ligand: Rnaset2a
Organism: Mus musculus
Protein name: Ribonuclease T2-A

Receptors in cell-cell communication lists:
Tlr8 (Toll-like receptor 8): listed by OmniPath ligrecextra; PMID 31778653